MNXR161850: Phospholipid: diacylglycerol acyltransferase (18:1(9Z)/16:0/16:1(9Z))

Reaction: 1-18:2(9Z,12Z)-2-lysophosphatidylethanolamine (MNXM1091656) + Triacylglycerol (18:1(9Z)/16:0/16:1(9Z)) (MNXM1094215) = Phosphatidylethanolamine(18:2(9Z,12Z)/16:1(9Z)) (MNXM1093890) + 1,2-Diacyl-sn-glycerol (1-(9Z)-octadecenoyl,2-hexadecanoyl, 18:1(9Z)/16:0) (MNXM146745)
Not balanced or not checked.

The same reaction in each source database:
- BiGG PLDAGAT_OLE_PALM_HDE_PE_16_c (Phospholipid: diacylglycerol acyltransferase (18:1(9Z)/16:0/16:1(9Z))): 1-18:2(9Z,12Z)-2-lysophosphatidylethanolamine + Triacylglycerol (18:1(9Z)/16:0/16:1(9Z)) = 1,2-Diacyl-sn-glycerol (1-(9Z)-octadecenoyl,2-hexadecanoyl, 18:1(9Z)/16:0) + Phosphatidylethanolamine(18:2(9Z,12Z)/16:1(9Z))
